OptFlux repository model Nmb_iTM560: Cofactor and Prosthetic Group Biosynthesis
Organism: an organism that the file does not name
106 reactions and 89 genes.
The model file names no subsystems; reactions are grouped by the subsystem or pathway that their identifiers have in BiGG, VMH, KEGG or MetaCyc, so a group may be only a fragment of its pathway.

- CoA -> ACP + H+ + Adenosine 3',5'-bisphosphate in the cytosol. Acyl-carrier protein synthase (EC 2.7.8.7), encoded by NMB0452.
- 5-amino-1-(5-phospho-D-ribosyl)imidazole + H2O + NAD+ -> 4-Amino-5-hydroxymethyl-2-methylpyrimidine + 2 Formate + 3 H+ + NADH in the cytosol. 4-amino-2-methyl-5-phosphomethylpyrimidine synthetase, encoded by NMB2040.
- 4-Amino-5-hydroxymethyl-2-methylpyrimidine + ATP C10H12N5O13P3 -> 4-Amino-2-methyl-5-phosphomethylpyrimidine + ADP C10H12N5O10P2 + H+ in the cytosol. Hydroxymethylpyrimidine kinase (ATP) (EC 2.7.1.49), encoded by NMB1616.
- 4-Amino-2-methyl-5-phosphomethylpyrimidine + ATP C10H12N5O13P3 -> 2-Methyl-4-amino-5-hydroxymethylpyrimidine diphosphate + ADP C10H12N5O10P2 in the cytosol. Phosphomethylpyrimidine kinase (EC 2.7.4.7), encoded by NMB1616.
- 2-Methyl-4-amino-5-hydroxymethylpyrimidine diphosphate + H2O -> 4-Amino-2-methyl-5-phosphomethylpyrimidine + H+ + Phosphate in the cytosol. 2-Methyl-4-amino-5-hydroxymethylpyrimidine diphosphatase, encoded by NMB0453.
- 2-Methyl-4-amino-5-hydroxymethylpyrimidine diphosphate + 4-Methyl-5-(2-phosphoethyl)-thiazole + H+ -> Diphosphate + Thiamin monophosphate in the cytosol. Thiamine-phosphate diphosphorylase (EC 2.5.1.3), encoded by NMB2069.
- ATP C10H12N5O13P3 + Thiamin monophosphate -> ADP C10H12N5O10P2 + Thiamine diphosphate in the cytosol. Thiamine-phosphate kinase (EC 2.7.4.16), encoded by NMB0385.
- Glyceraldehyde 3-phosphate + H+ + Pyruvate + 1e-07 Thiamine diphosphate -> CO2 + 1-deoxy-D-xylulose 5-phosphate in the cytosol. 1-deoxy-D-xylulose 5-phosphate synthase (EC 2.2.1.7), encoded by NMB1867.
- 1-deoxy-D-xylulose 5-phosphate + H+ + NADPH -> 2-C-methyl-D-erythritol 4-phosphate + NADP+ in the cytosol. 1-deoxy-D-xylulose reductoisomerase (EC 1.1.1.267), encoded by NMB0184.
- 2-C-methyl-D-erythritol 4-phosphate + CTP C9H12N3O14P3 + H+ -> 4-(cytidine 5'-diphospho)-2-C-methyl-D-erythritol + Diphosphate in the cytosol. 2-C-methyl-D-erythritol 4-phosphate cytidylyltransferase (EC 2.7.7.60), encoded by NMB1513.
- 4-(cytidine 5'-diphospho)-2-C-methyl-D-erythritol + ATP C10H12N5O13P3 -> 2-phospho-4-(cytidine 5'-diphospho)-2-C-methyl-D-erythritol + ADP C10H12N5O10P2 + H+ in the cytosol. 4-(cytidine 5'-diphospho)-2-C-methyl-D-erythritol kinase (EC 2.7.1.148), encoded by NMB0874.
- 2-phospho-4-(cytidine 5'-diphospho)-2-C-methyl-D-erythritol -> 2-C-methyl-D-erythritol 2,4-cyclodiphosphate + CMP C9H12N3O8P in the cytosol. 2-C-methyl-D-erythritol 2,4-cyclodiphosphate synthase (EC 4.6.1.12), encoded by NMB1512.
- 2-C-methyl-D-erythritol 2,4-cyclodiphosphate + NADH -> 1-hydroxy-2-methyl-2-(E)-butenyl 4-diphosphate + H2O + NAD+ in the cytosol. 2C-methyl-D-erythritol 2,4 cyclodiphosphate dehydratase, encoded by NMB1310.
- 1-hydroxy-2-methyl-2-(E)-butenyl 4-diphosphate + H+ + NADH -> Dimethylallyl diphosphate + H2O + NAD+ in the cytosol. 1-hydroxy-2-methyl-2-(E)-butenyl 4-diphosphate reductase (dmpp) (EC 1.17.1.2), encoded by NMB1831.
- Dimethylallyl diphosphate + Isopentenyl diphosphate -> Geranyl diphosphate + Diphosphate in the cytosol. Dimethylallyltranstransferase (EC 2.5.1.1), encoded by NMB0261.
- Geranyl diphosphate + Isopentenyl diphosphate -> Farnesyl diphosphate + Diphosphate in the cytosol. Geranyltranstransferase (EC 2.5.1.10), encoded by NMB0261.
- Farnesyl diphosphate + 5 Isopentenyl diphosphate -> All-trans-Octaprenyl diphosphate + 5 Diphosphate in the cytosol. Octaprenyl pyrophosphate synthase (EC 2.5.1.90), encoded by NMB0326.
- 4-Hydroxybenzoate + All-trans-Octaprenyl diphosphate -> 3-Octaprenyl-4-hydroxybenzoate + Diphosphate in the cytosol. Hydroxybenzoate octaprenyltransferase (EC 2.5.1.39), encoded by NMB0735.
- 3-Octaprenyl-4-hydroxybenzoate + H+ -> 2-Octaprenylphenol + CO2 in the cytosol. Octaprenyl-hydroxybenzoate decarboxylase (EC 4.1.1.98), encoded by NMB1945 or NMB1694.
- 2-Octaprenylphenol + 0.5 O2 -> 2-Octaprenyl-6-hydroxyphenol in the cytosol. 2-Octaprenylphenol hydroxylase, encoded by NMB0559.
- 2-Octaprenyl-6-hydroxyphenol + S-Adenosyl-L-methionine -> 2-Octaprenyl-6-methoxyphenol + S-Adenosyl-L-homocysteine + H+ in the cytosol. 2-octaprenyl-6-hydroxyphenol methylase (EC 2.1.1.222), encoded by NMB2030.
- 2-Octaprenyl-6-methoxyphenol + 0.5 O2 -> 2-Octaprenyl-6-methoxy-1,4-benzoquinol in the cytosol. 2-octaprenyl-6-methoxyphenol hydroxylase, encoded by NMB0323.
- 2-Octaprenyl-6-methoxy-1,4-benzoquinol + S-Adenosyl-L-methionine -> 2-Octaprenyl-3-methyl-6-methoxy- 1,4-benzoquinol + S-Adenosyl-L-homocysteine + H+ in the cytosol. 2-Octaprenyl-6-methoxy-benzoquinol methylase (EC 2.1.1.201), encoded by NMB0743.
- 2-Octaprenyl-3-methyl-6-methoxy- 1,4-benzoquinol + 0.5 O2 -> 2-Octaprenyl-3-methyl-5-hydroxy-6-methoxy-1,4-benzoquinol in the cytosol. 2-Octaprenyl-3-methyl-6-methoxy-1,4-benzoquinol hydroxylase, encoded by NMB0323.
- 2-Octaprenyl-3-methyl-5-hydroxy-6-methoxy-1,4-benzoquinol + S-Adenosyl-L-methionine -> S-Adenosyl-L-homocysteine + H+ + Ubiquinol-8 in the cytosol. 3-Dimethylubiquinonol 3-methyltransferase (EC 2.1.1.64), encoded by NMB2030.
- Farnesyl diphosphate + 8 Isopentenyl diphosphate -> 8 Diphosphate + Undecaprenyl diphosphate in the cytosol. Undecaprenyl diphosphate synthase (EC 2.5.1, 2.5.1.31, 2.5.1.), encoded by NMB0186.
- 1-hydroxy-2-methyl-2-(E)-butenyl 4-diphosphate + H+ + NADH -> H2O + Isopentenyl diphosphate + NAD+ in the cytosol. 1-hydroxy-2-methyl-2-(E)-butenyl 4-diphosphate reductase (ipdp) (EC 1.17.1.2), encoded by NMB1831.
- 1-deoxy-D-xylulose 5-phosphate + NAD+ + O-Phospho-4-hydroxy-L-threonine -> CO2 + 2 H2O + H+ + NADH + Pyridoxine 5'-phosphate + Phosphate in the cytosol. Pyridoxine 5'-phosphate synthase, encoded by NMB0195 and NMB0448.
- O2 + Pyridoxine 5'-phosphate -> Hydrogen peroxide + Pyridoxal 5'-phosphate in the cytosol. Pyridoxine 5'-phosphate oxidase (EC 1.4.3.5), encoded by NMB1360.
- 4-amino-4-deoxychorismate + 1e-07 Pyridoxal 5'-phosphate -> 4-Aminobenzoate + H+ + Pyruvate in the cytosol. 4-aminobenzoate synthase (EC 4.1.3.38), encoded by NMB1970.
- 4-Aminobenzoate + 6-hydroxymethyl-dihydropterin pyrophosphate -> Dihydropteroate + Diphosphate in the cytosol. Dihydropteroate synthase (EC 2.5.1.15), encoded by NMB1691.
- ATP C10H12N5O13P3 + Dihydropteroate + L-Glutamate -> ADP C10H12N5O10P2 + 7,8-Dihydrofolate + H+ + Phosphate in the cytosol. Dihydrofolate synthase (EC 6.3.2.12, 6.3.2.17), encoded by NMB0693.
- 7,8-Dihydrofolate + H+ + NADPH <-> NADP+ + 5,6,7,8-Tetrahydrofolate in the cytosol. Dihydrofolate reductase (EC 1.5.1.3), encoded by NMB0308.
- Chorismate + L-Glutamine + 1e-07 Pyridoxal 5'-phosphate -> 4-amino-4-deoxychorismate + L-Glutamate in the cytosol. 4-amino-4-deoxychorismate synthase (EC 2.6.1.85), encoded by NMB1970.
- ATP C10H12N5O13P3 + L-Cysteine + L-Glutamate -> ADP C10H12N5O10P2 + Gamma-L-Glutamyl-L-cysteine + H+ + Phosphate in the cytosol. Gamma-glutamylcysteine synthetase (EC 6.3.2.2), encoded by NMB1037.
- ATP C10H12N5O13P3 + Gamma-L-Glutamyl-L-cysteine + Glycine -> ADP C10H12N5O10P2 + Reduced glutathione + H+ + Phosphate in the cytosol. Glutathione synthetase (EC 6.3.2.3), encoded by NMB1559.
- Formaldehyde + Reduced glutathione <-> Hydroxymethylglutathione in the cytosol. Formaldehyde glutathione ligase (spontaneous) (EC 4.4.1.22), encoded by Sgene.
- Hydroxymethylglutathione + NAD+ <-> S-Formylglutathione + H+ + NADH in the cytosol. Formaldehyde dehydrogenase (EC 1.1.1, 1.1.1.284), encoded by NMB1304.
- S-Formylglutathione + H2O -> Formate + Reduced glutathione + H+ in the cytosol. S-Formylglutathione hydralase (EC 3.1.2.12), encoded by NMB1305.
- Reduced glutathione + H2O -> Cys Gly C5H10N2O3S + L-Glutamate in the cytosol. Glutathione hydralase (periplasmic) (EC 3.4.19, 3.4.19.13), encoded by NMB1057.
- ATP C10H12N5O13P3 + L-Glutamate + TRNA (Glu) -> AMP C10H12N5O7P + L-Glutamyl-tRNA(Glu) + Diphosphate in the cytosol. Glutamyl-tRNA synthetase (EC 6.1.1, 6.1.1.17, 6.1.1.24), encoded by NMB0003.
- L-Glutamyl-tRNA(Glu) + H+ + NADPH -> L-Glutamate 1-semialdehyde + NADP+ + TRNA (Glu) in the cytosol. Glutamyl-tRNA reductase (EC 1.2.1.70), encoded by NMB0576.
- L-Glutamate 1-semialdehyde <-> 5-Amino-4-oxopentanoate in the cytosol. Glutamate-1-semialdehyde aminotransferase (EC 5.4.3.8), encoded by NMB1864.
- 2 5-Amino-4-oxopentanoate + 1e-07 zn2 -> 2 H2O + H+ + Porphobilinogen in the cytosol. Porphobilinogen synthase (EC 4.2.1.24), encoded by NMB0801.
- H2O + 4 Porphobilinogen -> Hydroxymethylbilane + 4 Ammonium in the cytosol. Hydroxymethylbilane synthase (EC 2.5.1.61, 4.3.1.8), encoded by NMB0539.
- Hydroxymethylbilane -> H2O + Uroporphyrinogen III in the cytosol. Uroporphyrinogen-III synthase (EC 4.2.1.75), encoded by NMB0777.
- 2 S-Adenosyl-L-methionine + Uroporphyrinogen III -> 2 S-Adenosyl-L-homocysteine + Dihydrosirohydrochlorin + H+ in the cytosol. Uroporphyrinogen methyltransferase (EC 2.1.1.107), encoded by (NMB1194 or NMB1156) and NMB0778.
- Dihydrosirohydrochlorin + NAD+ + Fe2+ -> 4 H+ + NADH + Siroheme C42H36FeN4O16 in the cytosol. Sirohydrochlorin dehydrogenase (NAD) (EC 1.3.1.76), encoded by NMB1194 or NMB1156.
- 4 H+ + Uroporphyrinogen III -> 4 CO2 + Coproporphyrinogen III in the cytosol. Uroporphyrinogen decarboxylase (uroporphyrinogen III) (EC 4.1.1.37), encoded by NMB0781.
- 2 S-Adenosyl-L-methionine + Coproporphyrinogen III -> 2 CO2 + 2 5'-Deoxyadenosine + 2 L-Methionine + Protoporphyrinogen IX in the cytosol. Oxygen Independent coproporphyrinogen-III oxidase (EC 1.3.98.3, 1.3.99.22), encoded by NMB0665 or NMB0379.
- 5'-Deoxyadenosine + H2O -> 5'-deoxyribose + Adenine in the cytosol. 5'-deoxyadenosine nuclosidase, encoded by NMB0767.
- 3 O2 + 2 Protoporphyrinogen IX + 1e-07 FAD -> 6 H2O + 2 Protoporphyrin in the cytosol. Protoporphyrinogen oxidase (aerobic) (EC 1.3.3.4), encoded by Orphan.
- Fe2+ + Protoporphyrin -> 2 H+ + Protoheme C34H30FeN4O4 in the cytosol. Ferrochelatase (EC 4.99.1.1), encoded by Orphan.
- 3 Fumarate + Protoporphyrinogen IX -> Protoporphyrin + 3 Succinate in the cytosol. Protoporphyrinogen oxidase (anaerobic) (EC 1.3.3.4), encoded by Orphan.
- L-Glutamate + 2-Oxo-3-hydroxy-4-phosphobutanoate <-> 2-Oxoglutarate + O-Phospho-4-hydroxy-L-threonine in the cytosol. O-Phospho-4-hydroxy-L-threonine:2-oxoglutarate aminotransferase (EC 2.6.1.52), encoded by NMB1640.
- H2O + O-Phospho-4-hydroxy-L-threonine -> 4-Hydroxy-L-threonine + Phosphate in the cytosol. 4-Hydroxy-L-threonine synthase (EC 4.2.3, 4.2.3.1), encoded by NMB1046.
- 8-Amino-7-oxononanoate + S-Adenosyl-L-methionine + 1e-07 Pyridoxal 5'-phosphate -> 7,8-Diaminononanoate + S-Adenosyl-4-methylthio-2-oxobutanoate in the cytosol. Adenosylmethionine-8-amino-7-oxononanoate transaminase (EC 2.6.1.62), encoded by NMB0732.
- ATP C10H12N5O13P3 + CO2 + 7,8-Diaminononanoate -> ADP C10H12N5O10P2 + Dethiobiotin + 3 H+ + Phosphate in the cytosol. Dethiobiotin synthase (EC 6.3.3.3), encoded by NMB0733.
- S-Adenosyl-L-methionine + Dethiobiotin + H+ -> Biotin + 5'-Deoxyadenosine + L-Methionine + O2 + H2O in the cytosol. Biotin synthase (EC 2.8.1.6), encoded by NMB1184 or NMB1146.
- ATP C10H12N5O13P3 + L-Cysteine + 1-deoxy-D-xylulose 5-phosphate + L-Tyrosine -> 4-Hydroxy-benzyl alcohol + 4-Methyl-5-(2-phosphoethyl)-thiazole + L-Alanine + AMP C10H12N5O7P + CO2 + H2O + H+ + Diphosphate in the cytosol. Thiazole phosphate synthesis, encoded by NMB2062 and NMB2071 and NMB1379 and Orphan and Orphan.
- L-Alanine + H+ + Pimeloyl-CoA <-> 8-Amino-7-oxononanoate + CO2 + CoA in the cytosol. 8-amino-7-oxononanoate synthase (EC 2.3.1.47), encoded by NMB0472.
- H2O + Thiamine diphosphate -> H+ + Phosphate + Thiamin monophosphate in the cytosol. Thiamin pyrophosphatase (EC 3.6.1, 3.6.1.-, 3.6.1.15), encoded by NMB0639.
- L-Aspartate + H+ -> Beta-Alanine + CO2 in the cytosol. Aspartate 1-decarboxylase (EC 4.1.1.11, 4.1.1.15), encoded by NMB1282.
- Beta-Alanine + ATP C10H12N5O13P3 + pant_R -> AMP C10H12N5O7P + H+ + pnto_R + Diphosphate in the cytosol. Pantothenate synthase (EC 6.3.2.1), encoded by NMB0871.
- ATP C10H12N5O13P3 + pnto_R -> D-4'-Phosphopantothenate + ADP C10H12N5O10P2 + H+ in the cytosol. Pantothenate kinase (EC 2.7.1.33), encoded by NMB2075.
- D-4'-Phosphopantothenate + CTP C9H12N3O14P3 + L-Cysteine -> N-((R)-4-Phosphopantothenoyl)-L-cysteine + CMP C9H12N3O8P + H+ + Diphosphate in the cytosol. Phosphopantothenate-cysteine ligase (EC 6.3.2.5), encoded by NMB1658.
- N-((R)-4-Phosphopantothenoyl)-L-cysteine + H+ -> CO2 + Pantetheine 4'-phosphate in the cytosol. Phosphopantothenoylcysteine decarboxylase (EC 4.1.1.36), encoded by NMB1658.
- ATP C10H12N5O13P3 + H+ + Pantetheine 4'-phosphate -> Dephospho-CoA + Diphosphate in the cytosol. Pantetheine-phosphate adenylyltransferase (EC 2.7.7.3), encoded by NMB2019.
- ATP C10H12N5O13P3 + Dephospho-CoA -> ADP C10H12N5O10P2 + CoA + H+ in the cytosol. Dephospho-CoA kinase (EC 2.7.1.24), encoded by NMB0331.
- L-Aspartate + Ubiquinone-8 + 1e-07 FAD -> H+ + Iminoaspartate + Ubiquinol-8 in the cytosol. L-aspartate oxidase, encoded by NMB0392.
- Dihydroxyacetone phosphate + Iminoaspartate -> 2 H2O + Phosphate + Quinolinate in the cytosol. Quinolinate synthase (EC 2.5.1.72), encoded by NMB0394.
- 2 H+ + 5-Phospho-alpha-D-ribose 1-diphosphate + Quinolinate -> CO2 + Nicotinate D-ribonucleotide + Diphosphate in the cytosol. Nicotinate-nucleotide diphosphorylase (carboxylating) (EC 2.4.2.19), encoded by NMB0396.
- L-Aspartate + Fumarate + 1e-07 FAD -> H+ + Iminoaspartate + Succinate in the cytosol. L-aspartate oxidase (EC 1.5.99), encoded by NMB0392.
- L-Aspartate + O2 + 1e-07 FAD -> Hydrogen peroxide + H+ + Iminoaspartate in the cytosol. L-aspartate oxidase (EC 1.4.3.16), encoded by NMB0392.
- Chorismate -> 4-Hydroxybenzoate + Pyruvate in the cytosol. Chorismate pyruvate lyase (EC 4.1.3.40), encoded by NMB0734.
- D-Ribulose 5-phosphate -> 3,4-dihydroxy-2-butanone 4-phosphate + Formate + H+ in the cytosol. 3,4-Dihydroxy-2-butanone-4-phosphate synthase (EC 4.1.99.12), encoded by NMB1256.
- 4-(1-D-Ribitylamino)-5-aminouracil + 3,4-dihydroxy-2-butanone 4-phosphate -> 6,7-Dimethyl-8-(1-D-ribityl)lumazine + 2 H2O + Phosphate in the cytosol. Riboflavin synthase (EC 2.5.1.78, 2.5.1.9), encoded by NMB0684.
- 2 6,7-Dimethyl-8-(1-D-ribityl)lumazine -> 4-(1-D-Ribitylamino)-5-aminouracil + Riboflavin C17H20N4O6 in the cytosol. Riboflavin synthase (EC 2.5.1.9), encoded by NMB1247.
- ATP C10H12N5O13P3 + Riboflavin C17H20N4O6 -> ADP C10H12N5O10P2 + FMN C17H19N4O9P + H+ in the cytosol. Riboflavin kinase (EC 2.7.1.26), encoded by NMB1834.
- ATP C10H12N5O13P3 + FMN C17H19N4O9P + H+ -> FAD + Diphosphate in the cytosol. FMN adenylyltransferase (EC 2.7.7.2), encoded by NMB1834.
- D-Erythrose 4-phosphate + H2O + NAD+ <-> 4-Phospho-D-erythronate + 2 H+ + NADH in the cytosol. Erythrose 4-phosphate dehydrogenase (EC 1.2.1.72), encoded by Orphan.
- 4-Phospho-D-erythronate + NAD+ <-> H+ + NADH + 2-Oxo-3-hydroxy-4-phosphobutanoate in the cytosol. Erythronate 4-phosphate (4per) dehydrogenase (EC 1.1.1.290), encoded by Orphan.
- FADH2 + 2 Iron (Fe3+) <-> FAD + 2 Fe2+ + 2 H+ in the cytosol. Fe(III) reduction, encoded by Orphan.
- ATP C10H12N5O13P3 + GDP C10H12N5O11P2 -> AMP C10H12N5O7P + H+ + Guanosine 3',5'-bis(diphosphate) in the cytosol. GDP diphosphokinase (EC 2.7.6.5), encoded by NMB1659.
- H2O + Guanosine 3',5'-bis(diphosphate) -> GDP C10H12N5O11P2 + Diphosphate in the cytosol. Guanosine-3',5'-bis(diphosphate) 3'-diphosphatase (EC 3.1.7.2), encoded by NMB1659.
- GTP C10H12N5O14P3 + H2O -> 2-Amino-4-hydroxy-6-(erythro-1,2,3-trihydroxypropyl)dihydropteridine triphosphate + Formate + H+ in the cytosol. GTP cyclohydrolase I (EC 3.5.4.16), encoded by Orphan.
- 2-Amino-4-hydroxy-6-(erythro-1,2,3-trihydroxypropyl)dihydropteridine triphosphate <-> Dihydromonapterin-triphosphate in the cytosol. Dihydroneopterin triphosphate 2'-epimerase (EC 5.1.99.), encoded by NMB1063.
- 2-Amino-4-hydroxy-6-(erythro-1,2,3-trihydroxypropyl)dihydropteridine triphosphate + H2O -> Dihydroneopterin monophosphate + H+ + Diphosphate in the cytosol. Dihydroneopterin triphosphate pyrophosphatase (EC 3.6.1.67), encoded by NMB0453.
- Dihydroneopterin monophosphate + H2O -> Dihydroneopterin + Phosphate in the cytosol. Dihydroneopterin monophosphate dephosphorylase (EC 3.6.1, 3.6.1.-), encoded by Orphan.
- GTP C10H12N5O14P3 + 3 H2O -> 2,5-Diamino-6-(ribosylamino)-4-(3H)-pyrimidinone 5'-phosphate + Formate + 2 H+ + Diphosphate in the cytosol. GTP cyclohydrolase II (25drapp) (EC 3.5.4.25), encoded by NMB1256 or NMB1254.
- 2,5-Diamino-6-(ribosylamino)-4-(3H)-pyrimidinone 5'-phosphate + H2O + H+ -> 5-Amino-6-(5'-phosphoribosylamino)uracil + Ammonium in the cytosol. Diaminohydroxyphosphoribosylaminopryrimidine deaminase (25drapp) (EC 3.5.4.26), encoded by NMB1817.
- 5-Amino-6-(5'-phosphoribosylamino)uracil + H+ + NADPH -> 5-Amino-6-(5'-phosphoribitylamino)uracil + NADP+ in the cytosol. 5-amino-6-(5-phosphoribosylamino)uracil reductase (EC 1.1.1.193), encoded by NMB1817.
- 5-Amino-6-(5'-phosphoribitylamino)uracil + H2O -> 4-(1-D-Ribitylamino)-5-aminouracil + Phosphate in the cytosol. Pyrimidine phosphatase (EC 3.1.3.-, 3.1.3.104), encoded by Orphan.
- ATP C10H12N5O13P3 + GTP C10H12N5O14P3 -> AMP C10H12N5O7P + Guanosine 3'-diphosphate 5'-triphosphate + H+ in the cytosol. GTP diphosphokinase (EC 2.7.6.5), encoded by NMB1735.
- Guanosine 3'-diphosphate 5'-triphosphate + H2O -> H+ + Phosphate + Guanosine 3',5'-bis(diphosphate) in the cytosol. Guanosine-5'-triphosphate,3'-diphosphate diphosphatase (EC 3.6.1.11, 3.6.1.40), encoded by NMB1467.
- 6-hydroxymethyl dihydropterin + ATP C10H12N5O13P3 -> 6-hydroxymethyl-dihydropterin pyrophosphate + AMP C10H12N5O7P + H+ in the cytosol. 6-hydroxymethyl-dihydropterin pyrophosphokinase (EC 2.7.6.3), encoded by NMB0745.
- 3-Methyl-2-oxobutanoate + H2O + 5,10-Methylenetetrahydrofolate -> 2-Dehydropantoate + 5,6,7,8-Tetrahydrofolate in the cytosol. 3-methyl-2-oxobutanoate hydroxymethyltransferase (EC 2.1.2.11), encoded by NMB0870.
- 2-Dehydropantoate + H+ + NADPH -> NADP+ + pant_R in the cytosol. 2-dehydropantoate 2-reductase (EC 1.1.1.169), encoded by Orphan.
- H2O + NAD+ -> AMP C10H12N5O7P + 2 H+ + NMN C11H14N2O8P in the cytosol. NAD diphosphatase (EC 3.6.1.22, 3.6.1.9), encoded by NMB0666.
- ATP C10H12N5O13P3 + H+ + NMN C11H14N2O8P -> NAD+ + Diphosphate in the cytosol. Nicotinamide-nucleotide adenylyltransferase (EC 2.7.7.1, 2.7.7.18), encoded by NMB2024.
- ATP C10H12N5O13P3 + NAD+ -> ADP C10H12N5O10P2 + H+ + NADP+ in the cytosol. NAD kinase (EC 2.7.1.23), encoded by NMB0807.
- ATP C10H12N5O13P3 + Deamino-NAD+ + Ammonium -> AMP C10H12N5O7P + H+ + NAD+ + Diphosphate in the cytosol. NAD synthase (nh3) (EC 6.3.1.5, 6.3.5.1), encoded by NMB1364.
- H2O + Nicotinamide -> Nicotinate + Ammonium in the cytosol. Nicotinamidase (EC 3.5.1.19), encoded by NMB2157.
- ATP C10H12N5O13P3 + H2O + Nicotinate + 5-Phospho-alpha-D-ribose 1-diphosphate -> ADP C10H12N5O10P2 + Nicotinate D-ribonucleotide + Phosphate + Diphosphate in the cytosol. Nicotinic acid mononucleotide pyrophosphorylase (EC 6.3.4.21), encoded by NMB1505.
- H2O + O2 + Pyridoxamine 5'-phosphate -> Hydrogen peroxide + Ammonium + Pyridoxal 5'-phosphate in the cytosol. Pyridoxamine 5'-phosphate oxidase (EC 1.4.3.5), encoded by NMB1360.
- ATP C10H12N5O13P3 + Thiamin -> ADP C10H12N5O10P2 + H+ + Thiamin monophosphate in the cytosol. Thiamine kinase (EC 2.7.1.89), encoded by Orphan.